# human endogenous retrovirus K endopeptidase
EC 3.4.23.50
Class: Hydrolases > Acting on peptide bonds (peptidases) > Aspartic endopeptidases
Also called: human endogenous retrovirus K10 endopeptidase; endogenous retrovirus HERV-K10 putative protease; human endogenous retrovirus K retropepsin; HERV K10 endopeptidase; HERV K10 retropepsin; HERV-K PR; HERV-K protease; HERV-K113 protease; human endogenous retrovirus K113 protease; human retrovirus K10 retropepsin

Reaction:
  Processing at the authentic HIV-1 PR recognition site and release of the mature p17 matrix and the p24 capsid protein, as a result of the cleavage of the -SQNY!PIVQ- cleavage site.

Comment:
  In peptidase family A2.

History:
  EC 3.4.23.50 created 2009

References:
  Towler EM et al. Functional characterization of the protease of human endogenous retrovirus, K10:  can it complement HIV-1 protease? Biochemistry 37:17137-44 (1998) PMID:9860826
